Organism: Deinococcus geothermalis (strain DSM 11300 / CIP 105573 / AG-3a)

Sub-pathway: 1-deoxy-D-xylulose 5-phosphate from D-glyceraldehyde 3-phosphate and pyruvate
Step 1 of 1: 1-deoxy-D-xylulose-5-phosphate synthase, gene dxs (Dgeo_0994), UniProt Q1IZP0, EC 2.2.1.7
  D-glyceraldehyde 3-phosphate + pyruvate + H(+) = 1-deoxy-D-xylulose 5-phosphate + CO2 [RHEA:12605]
  Cofactors: Mg(2+), thiamine diphosphate
  Function: Catalyzes the acyloin condensation reaction between C atoms 2 and 3 of pyruvate and glyceraldehyde 3-phosphate to yield 1-deoxy-D-xylulose-5-phosphate (DXP).
  Evidence for the pathway: by sequence model

Pathway: 1-deoxy-D-xylulose 5-phosphate biosynthesis (metabolic intermediate biosynthesis) in Deinococcus geothermalis (strain DSM 11300 / CIP 105573 / AG-3a).
